Pathway: CMP-3-deoxy-D-manno-octulosonate biosynthesis
Organism: Nitrobacter winogradskyi (strain ATCC 25391 / DSM 10237 / CIP 104748 / NCIMB 11846 / Nb-255)

Class: Nucleotide-sugar biosynthesis

Sub-pathway: CMP-3-deoxy-D-manno-octulosonate from 3-deoxy-D-manno-octulosonate and CTP
Step 1 of 1: 3-deoxy-manno-octulosonate cytidylyltransferase, gene kdsB (Nwi_0286), UniProt Q3SVY8, EC 2.7.7.38
  3-deoxy-alpha-D-manno-oct-2-ulosonate + CTP = CMP-3-deoxy-beta-D-manno-octulosonate + diphosphate [RHEA:23448]
  Location: Cytoplasm
  Evidence for the pathway: by sequence model
